# MUC5B-PIK3CA complex

Organism: Homo sapiens
Source: CORUM
Cell line: MCF7 cells
Purification: mass spectrometry studies of complexes; western blot; affinity technology
Reference: PMID 34591612

PIK3CA and AKT activating mutations and copy-number amplifications are frequently found in many cancer types, indicating that the PI3K/AKT pathway is a key signaling module for cancer cell proliferation. MUC5B was identified as a PIK3CA-interacting protein (PMID: 34591612).

Subunits (2):
- MUC5B (mucin 5B, oligomeric mucus/gel-forming): Mucin-5B
- PIK3CA (phosphatidylinositol-4,5-bisphosphate 3-kinase catalytic subunit alpha): Phosphatidylinositol 4,5-bisphosphate 3-kinase catalytic subunit alpha isoform

Functions: phosphatidylinositol 3-kinase catalytic subunit binding; phosphatidylinositol 3-kinase binding
Drugs: Copanlisib inhibits the catalytic activity of all four PI3Kisoforms (P110alpha, P110beta, P110delta, and P110gamma), with the highest selectivity for the PI3Kalpha and PI3Kdelta isoforms. These isoforms are commonly found in malignant B cells, namely chronic lymphocytic lymphoma (CLL) and diffuse large B cell lymphoma (DLBCL) (PMID: 33889376). Alpelisib (BYL719) is an orally bioavailable, small-molecule, alpha-specific PI3K inhibitor that selectively inhibits p110alpha approximately 50 times as strongly as other isoforms. The combination of alpelisib with fulvestrant had synergistic antitumor activity (PMID: 31091374).
